# Tabecular meshwork cells
Organism: Homo sapiens
Source: Exocarta, tissue

Members (12):
1. ANXA1, ANXA2, ANXA5, CD81, CD9, EMILIN1, FLOT1, GAPDH, MYOC, NRP1, PPIB, SDCBP